gamma-L-Glutamyl-4-amino-2-hydroxybutyryl-ACP (cpd17993) in ModelSEED biochemistry

formula C9H15N2O5RS, charge 0; SMILES *SC(=O)[C@@H](O)CCNC(=O)CC[C@H]([NH3+])C(=O)[O-]

Synonyms: 4-(gamma-L-Glutamylamino)-(2S)-2-hydroxybutanoyl-[acp]; gamma-L-Glutamyl-4-amino-2-hydroxybutyryl-[acp]; gamma-L-Glutamyl-4-amino-2-hydroxybutyryl-[acyl carrier protein]

KEGG C18009

Formed in:
- O2 + FMNH2 + gamma-L-Glutamyl-4-aminobutyryl-ACP <=> H2O + FMN + gamma-L-Glutamyl-4-amino-2-hydroxybutyryl-ACP (rxn15862, EC 1.14.14.-, 1.14.14.13)
Consumed in:
- Vistamycin + gamma-L-Glutamyl-4-amino-2-hydroxybutyryl-ACP <=> 4 H+ + ACP + gamma-L-Glutamyl-butirosin B (rxn15863, EC 2.3.2.-, 2.3.2.19)